# Glycine regulon

Organism: Ralstonia solanacearum GMI1000
Source: RegPrecise 3
Regulator type: RNA regulatory element
Size: 4 genes in 1 operons
Method: comparative genomics reconstruction; positions are relative to the first gene's start codon

Regulated operons:
Operon gcvT-gcvH-gcvP-sdaA
  Element: CCATCCATCCGGGAG... at -363 (score 40.7); GGCCGCACTCTGGAG... at -252 (score 32.8)
  gcvT (RSc3293): Aminomethyltransferase (glycine cleavage system T protein) (EC 2.1.2.10)
  gcvH (RSc3294): Glycine cleavage system H protein
  gcvP (RSc3295): Glycine dehydrogenase [decarboxylating] (glycine cleavage system P protein) (EC 1.4.4.2)
  sdaA (RSc3296): L-serine dehydratase (EC 4.3.1.17)

Biological process: Glycine metabolism
Effector: Glycine
Regulator family: RF00504
Regulog: Glycine - Ralstonia
